pyrimidine ribonucleosides salvage I

Organism: Homo sapiens
Source: HumanCyc 17.1

Identifier: PWY-7193
Pathway class: Pyrimidine Nucleotide Salvage

Reactions in order:
1. H2O + cytidine => ammonia + uridine (EC 3.5.4.5; CYTIDEAM2-RXN)
   enzyme: Activation-induced cytidine deaminase, encoded by AICDA
   enzyme: cytidine deaminase, encoded by CDA; evidence: experimental, PMID 7923172. Note: This enzyme catalyzes the deamination of cytidine and 2'-deoxycytidine to the respective uridine and 2'-deoxyuridine nucleosides. The enzyme was purified 47,000-fold to homogeneity from human placenta and found to be a homotetramer [PMID 7923172]. Using a partial amino acid sequence to design PCR primers, a cDNA has been amplified from a human liver cDNA library.The gene has been expressed in Escherichia coli, and the recombinant protein had a high cytidine deaminase activity [PMID 7923172]. In an independent study a different cDNA has been isolated and used for expression in E. coli with similar results [PMID 8422236]. That study also showed that the mRNA is highly expressed in granulocytes, while expression is very low in fibroblasts, chondrocytes, monocytes, and T- as well as B-cell lines. A later study showed that the enzyme is a potent growth inhibitor of granulocyte-macrophage colony-forming cells, most probably by depleting the cytidine and deoxycytidine pool required for DNA synthesis [PMID 9596658]. The gene has been assigned to chromosome 1 band p35-p36.2 [PMID 8001985]. It consists of four exons and one major and multiple minor transcription initiation sites [PMID 9878810]. The crystal structure of the human enzyme has been reported as a complex with a tight-binding inhibitor, diazepinone riboside [PMID 15689149].
2. uridine + ATP => UMP + ADP + H+ (EC 2.7.1.48; URIDINEKIN-RXN)
   enzyme: Uridine-cytidine kinase-like 1, encoded by UCKL1
   enzyme: uridine kinase, encoded by UCK2, UCK1; evidence: experimental, PMID 11306702. Note: Humans posses two genes, HS05429 and HS07003, that encode uridine-cytidine kinase - an enzyme that phosphorylates both uridine and cytidine to their monophosphate forms. The cDNAs of both genes have been cloned and expressed in Escherichia coli, and the recombinant proteins were purified. Both enzymes efficiently phosphorylated uridine and cytidine in vitro using ATP as the phosphate donor [PMID 11306702]. The enzyme also catalyzes the phosphorylation of several cytotoxic ribonucleoside analogs that have been investigated for possible use as chemotherapeutic agents for treatment of cancer, including 5-fluorouridine, 5-azacytidine, and cyclopentenyl cytosine/uracil.
3. cytidine + ATP => ADP + H+ + CMP (EC 2.7.1.48; CYTIKIN-RXN)
   enzyme: cytidine kinase, encoded by UCK2, UCK1

Genes (5): AICDA, CDA, UCKL1, UCK2, UCK1
